Relations of Homo sapiens VESTAR in Comparative Toxicogenomics Database, through Pathway Commons

VESTAR is affected by 4,4'-sulfonyldiphenol [PMID 31601247]; aflatoxin B1 [PMID 27153756]; benzo[a]pyrene [PMID 27901495]; butanal [PMID 26079696]; cisplatin [PMID 27392435]; paracetamol [PMID 26690555]; pentanal [PMID 26079696]; sunitinib [PMID 31533062]; valproic acid [PMID 29154799].